RECQL5 (RecQ like helicase 5)
Homo sapiens, CollecTRI2

Regulator class: candidate transcription cofactor
Content: signed links from curated resources and from text mining of abstracts (ExTRI2); counts in brackets are statements of an increase or a decrease

Activated targets (1):
- TOP2A (DNA topoisomerase II alpha): ExTRI2; PMID 22013166

Repressed targets (5):
- CASP3 (caspase 3): ExTRI2; PMID 26420964
- CAT (catalase): ExTRI2; PMID 26420964
- GSR (glutathione-disulfide reductase): ExTRI2; PMID 26420964
- H2AX (H2A.X variant histone): ExTRI2; PMID 26420964
- RAD51 (RAD51 recombinase): ExTRI2 (0 up, 2 down); PMID 25520194, 33332547

Targets with no sign in the literature, given a negative sign by the database's default rules (2):
- PARP1 (poly(ADP-ribose) polymerase 1): ExTRI2; PMID 22973052
- XRCC1 (X-ray repair cross complementing 1): ExTRI2; PMID 22973052
